MNXR191646: reaction in the MetaNetX namespace

Reaction: nitric oxide (MNXM1107902) + 3 a ferrohemoglobin (MNXM11562) + 3 H(+) (MNXM1) = 3 a ferrihemoglobin (MNXM17642) + hydroxylamine (MNXM730229)
Mass and charge balanced.
Compounds:
- nitric oxide (MNXM1107902; chebi:16480), NO, charge 0, SMILES [N]=O
- a ferrohemoglobin (MNXM11562; metacycM:Ferrohemoglobins), C40H37FeN7O5*2, charge -1, SMILES [*]N[C@@H](CC1=CNC=[N+]1[Fe-2]123N4C5=CC6=[N+]1C(=CC1=C(C=C)C(C)=C(C=C7C(C)=C(CCC(=O)[O-])C(=[N+]72)C=C4C(CCC(=O)[O-])=C5C)N13)C(C)=C6C=C)C([*])=O
- H(+) (MNXM1; mnx:PROTON), H, charge 1, SMILES [H+]
- a ferrihemoglobin (MNXM17642; metacycM:Ferrihemoglobins), C40H37FeN7O5*2, charge 0, SMILES [*]N[C@@H](CC1=CNC=[N+]1[Fe-]123N4C5=CC6=[N+]1C(=CC1=C(C=C)C(C)=C(C=C7C(C)=C(CCC(=O)[O-])C(=[N+]72)C=C4C(CCC(=O)[O-])=C5C)N13)C(C)=C6C=C)C([*])=O
- hydroxylamine (MNXM730229; chebi:15429), H3NO, charge 0, SMILES [H]ON([H])[H]
EC numbers: 1.7.2

The same reaction in each source database:
- MetaCyc RXN-16818: 3 a ferrihemoglobin + hydroxylamine <= 3 a ferrohemoglobin + nitric oxide + 3 H+
- ModelSEED rxn46727: Hydroxylamine + 3 Ferrihemoglobins = 3 H+ + NO + 3 Ferrohemoglobins
